Possible Homo sapiens genes, matched automatically to the figure's text: CD36, BAX, FAS

Caption: TSP-1-CD36 signaling is inducing apoptosis of tumor associated epithelial cells. As a result of TSP-1 binding to CD36 on microvascular endothelial cells, phosphorylation and, therefore, activation of P59fyn (cytoplasmic protein kinase) occur. This in turn stimulates caspase-like proteases, which induce the phosphorylation of MAPK. Nuclear translocation of MAPK generates increased expression of caspase-3 and of proapoptotic receptors, leading to apoptosis. Mitochondrial damage leads to the release of reactive oxygen species and of cytochrome C, which are also triggers of apoptosis. Moreover, the binding of THC-1 to CD36 induces the recruitment of SHP-1 to the VEGFR2 complex, followed by VEGFR2 dephosphorylation and inhibition of the VEGF pathway and leading to anti-angiogenesis. (Reproduced with permission from Reference [].)
Paper: CD36 and CD97 in Pancreatic Cancer versus Other Malignancies. Cristiana Tanase, et al. Int J Mol Sci. 2020 Aug;21(16):5656. PMC7460590, Figure 4
Pathway figure: TSP-1-CD36 signaling is inducing apoptosis of tumor associated epithelial cells
